Type: chemical
Organism: Homo sapiens

Targets:
[this chemical] down-regulates the activity of MKNK1 by chemical inhibition. PMID 29526098
[this chemical] down-regulates the activity of MKNK2 by chemical inhibition. PMID 29526098

Regulator: Tomivosertib
Identifier: CID:118598754